Receptor: EFNB1
Organism: Homo sapiens
Protein name: Ephrin-B1

Ligands in cell-cell communication lists:
1. EPHB2 (Ephrin type-B receptor 2): listed by Baccin 2019 (via LIANA), ConnectomeDB2025, HPMR (via LIANA), OmniPath ligrecextra; most lists have ligand and receptor the other way round; inferred from the human pair; PMID 22568954, 11983165, 11466320, 9330863, 8878483
2. EPHB3 (Ephrin type-B receptor 3): listed by Baccin 2019 (via LIANA), ConnectomeDB2025, HPMR (via LIANA), OmniPath ligrecextra; most lists have ligand and receptor the other way round; inferred from the human pair; PMID 22568954, 9330863
3. EPHA4 (Ephrin type-A receptor 4): listed by Baccin 2019 (via LIANA), ConnectomeDB2025, connectomeDB2020; most lists have ligand and receptor the other way round; plasma membrane ligand; inferred from the human pair; PMID 9330863, 22568954
4. EPHB1 (Ephrin type-B receptor 1): listed by Baccin 2019 (via LIANA), ConnectomeDB2025, HPMR (via LIANA); most lists have ligand and receptor the other way round; PMID 15777695, 22568954
5. EPHB6 (Ephrin type-B receptor 6): listed by Baccin 2019 (via LIANA), ConnectomeDB2025, HPMR (via LIANA); most lists have ligand and receptor the other way round; inferred from the human pair; PMID 22568954
6. EPHB4 (Ephrin type-B receptor 4): listed by Baccin 2019 (via LIANA), ConnectomeDB2025; most lists have ligand and receptor the other way round; inferred from the human pair; PMID 22568954
7. ERBB2 (Receptor tyrosine-protein kinase erbB-2): listed by Baccin 2019 (via LIANA), OmniPath ligrecextra; most lists have ligand and receptor the other way round; PMID 22279592, 33961781
8. CLDN4 (Claudin-4): listed by Cellinker (via LIANA)
9. DAG1 (Dystroglycan 1): listed by Cellinker (via LIANA)
10. F8WCM8: listed by OmniPath ligrecextra
11. SRC (Proto-oncogene tyrosine-protein kinase Src): listed by Cellinker (via LIANA)